Kinetic measurements of one enzymatic reaction
Homo sapiens: 3alpha-hydroxysteroid 3-dehydrogenase (EC 1.1.1.357), AKR1C4 (P17516). Source: Selective and potent inhibitors of human 20alpha-hydroxysteroid dehydrogenase (AKR1C1) that metabolizes neurosteroids derived from progesterone (PMID 12604236).
  - forward direction; recombinant; pH 7, 25 °C; kcat 0.06667 s^-1, Km(5alpha-Pregnan-3alpha,20alpha-diol) 2e-07 M, concentration(NADP+) 0.00025 M, kcat/Km(5alpha-Pregnan-3alpha,20alpha-diol) 3.333e+05 M^-1 s^-1
  - reverse direction; recombinant; pH 7, 25 °C; kcat 0.02167 s^-1, concentration(NADPH) 0.0001 M, kcat/Km(20alpha-Hydroxy-5alpha-pregnan-3-one) 2e+04 M^-1 s^-1, Km(20alpha-Hydroxy-5alpha-pregnan-3-one) 1.1e-06 M
Homo sapiens: 3alpha-hydroxysteroid 3-dehydrogenase (EC 1.1.1.357), AKR1C3 (P42330). Source: Selective and potent inhibitors of human 20alpha-hydroxysteroid dehydrogenase (AKR1C1) that metabolizes neurosteroids derived from progesterone (PMID 12604236).
  - forward direction; recombinant; pH 7, 25 °C; concentration(5alpha-Pregnan-3alpha,20alpha-diol) 1e-05 M, concentration(NADP+) 0.00025 M, kcat 0.001 s^-1
  - reverse direction; recombinant; pH 7, 25 °C; concentration(NADPH) 0.0001 M, Km(20alpha-Hydroxy-5alpha-pregnan-3-one) 2.1e-06 M, kcat 0.008667 s^-1, kcat/Km(20alpha-Hydroxy-5alpha-pregnan-3-one) 4167 M^-1 s^-1
Homo sapiens: 3alpha-hydroxysteroid 3-dehydrogenase (EC 1.1.1.357), AKR1C2 (P52895). Source: Selective and potent inhibitors of human 20alpha-hydroxysteroid dehydrogenase (AKR1C1) that metabolizes neurosteroids derived from progesterone (PMID 12604236).
  - forward direction; recombinant; pH 7, 25 °C; concentration(NADP+) 0.00025 M, kcat/Km(5alpha-Pregnan-3alpha,20alpha-diol) 1833 M^-1 s^-1, Km(5alpha-Pregnan-3alpha,20alpha-diol) 1.8e-06 M, kcat 0.003167 s^-1
  - reverse direction; recombinant; pH 7, 25 °C; Km(20alpha-Hydroxy-5alpha-pregnan-3-one) 5e-07 M, concentration(NADPH) 0.0001 M, kcat 0.008 s^-1, kcat/Km(20alpha-Hydroxy-5alpha-pregnan-3-one) 1.6e+04 M^-1 s^-1
Homo sapiens: 3alpha-hydroxysteroid 3-dehydrogenase (EC 1.1.1.357), AKR1C1 (Q04828). Source: Selective and potent inhibitors of human 20alpha-hydroxysteroid dehydrogenase (AKR1C1) that metabolizes neurosteroids derived from progesterone (PMID 12604236).
  - reverse direction; recombinant; pH 7, 25 °C; kcat/Km(20alpha-Hydroxy-5alpha-pregnan-3-one) 1.433e+04 M^-1 s^-1, kcat 0.01 s^-1, Km(20alpha-Hydroxy-5alpha-pregnan-3-one) 7e-07 M, concentration(NADPH) 0.0001 M
  - forward direction; recombinant; pH 7, 25 °C; concentration(NADP+) 0.00025 M, kcat/Km(5alpha-Pregnan-3alpha,20alpha-diol) 4e+04 M^-1 s^-1, Km(5alpha-Pregnan-3alpha,20alpha-diol) 9e-07 M, kcat 0.03667 s^-1
Mus musculus: 3(or 17)alpha-hydroxysteroid dehydrogenase (EC 1.1.1.209), Akr1c21 (Q91WR5). Source: Characterization of two isoforms of mouse 3(17)alpha-hydroxysteroid dehydrogenases of the aldo-keto reductase family (PMID 15577209).
  - forward direction; tissue kidney; rate law Michaelis-Menten; recombinant; pH 7, 25 °C; concentration(NADP+) 0.00025 M, kcat/Km(5alpha-Pregnan-3alpha,20alpha-diol) 8.333e+04 M^-1 s^-1, kcat 0.07667 s^-1, Km(5alpha-Pregnan-3alpha,20alpha-diol) 1e-06 M
  - forward direction; tissue kidney; rate law Michaelis-Menten; recombinant; pH 7, 25 °C; concentration(NADP+) 0.00025 M, kcat/Km(5alpha-Pregnan-3alpha,20alpha-diol) 2.167e+05 M^-1 s^-1, kcat 0.105 s^-1, Km(5alpha-Pregnan-3alpha,20alpha-diol) 5e-07 M

Reaction: NADP+ + 5alpha-Pregnan-3alpha,20alpha-diol <-> H+ + NADPH + 20alpha-Hydroxy-5alpha-pregnan-3-one (SABIO-RK)